Curated chemical-gene interactions, Comparative Toxicogenomics Database
Organism: Sus scrofa

The compound results in increased expression of mRNA:
- CYP1A2, CYP2C33, CYP2D6, CYP3A29 (PMID 24176340)

The compound results in decreased expression of mRNA:
- SULT2A1 (PMID 24333270)

Compound: artemisinin (MeSH C031327)
